dimethyl sulfoxide electron transfer (PW001892)

Organism: Escherichia coli K-12 MG1655
Source: ECMDB

Proteins:
Anaerobic dimethyl sulfoxide reductase chain A (dmsA, b0894, P18775); Anaerobic dimethyl sulfoxide reductase chain B (dmsB, b0895, P18776); Anaerobic dimethyl sulfoxide reductase chain C (dmsC, b0896, P18777); Formate dehydrogenase, cytochrome b556(fdo) subunit (fdoI, b3892, P0AEL0); Formate dehydrogenase-O iron-sulfur subunit (fdoH, b3893, P0AAJ5); Formate dehydrogenase-O major subunit (fdoG, b3894, P32176); Hydrogenase-1 large chain (hyaB, b0973, P0ACD8); Hydrogenase-1 small chain (hyaA, b0972, P69739); NADH-quinone oxidoreductase subunit A (nuoA, b2288, P0AFC3); NADH-quinone oxidoreductase subunit B (nuoB, b2287, P0AFC7); NADH-quinone oxidoreductase subunit C/D (nuoC, b2286, P33599); NADH-quinone oxidoreductase subunit E (nuoE, b2285, P0AFD1); NADH-quinone oxidoreductase subunit F (nuoF, b2284, P31979); NADH-quinone oxidoreductase subunit G (nuoG, b2283, P33602); NADH-quinone oxidoreductase subunit H (nuoH, b2282, P0AFD4); NADH-quinone oxidoreductase subunit I (nuoI, b2281, P0AFD6); NADH-quinone oxidoreductase subunit J (nuoJ, b2280, P0AFE0); NADH-quinone oxidoreductase subunit K (nuoK, b2279, P0AFE4); NADH-quinone oxidoreductase subunit L (nuoL, b2278, P33607); NADH-quinone oxidoreductase subunit M (nuoM, b2277, P0AFE8); NADH-quinone oxidoreductase subunit N (nuoN, b2276, P0AFF0); Probable Ni/Fe-hydrogenase 1 B-type cytochrome subunit (hyaC, b0974, P0AAM1)

Metabolites:
Carbon dioxide; Dimethyl sulfide; Dimethyl sulfoxide; Formic acid; Hydrogen ion; Menaquinol 8; NAD; NADH; Water